# rhamnosyltransferase
KEGG ortholog K12990
Symbol: rfbF, rhlC
EC: 2.4.1.-

[Pathways]
- Quorum sensing (map02024)
- Biofilm formation - Pseudomonas aeruginosa (map02025)

[Functional classification]
- KEGG Orthology (KO) > Brite Hierarchies > Protein families: metabolism > Lipopolysaccharide biosynthesis proteins
- Lipopolysaccharide biosynthesis proteins > O-antigen repeat unit

[Genes in model organisms]
- Pseudomonas aeruginosa PAO1: rhlC

[Cross-references]
- COG: COG1216
- CAZy: GT2

[References]
- Rahim R et al. Cloning and functional characterization of the Pseudomonas aeruginosa rhlC gene that encodes rhamnosyltransferase 2, an enzyme responsible for di-rhamnolipid biosynthesis. Mol Microbiol 40:708-18 (2001) doi:10.1046/j.1365-2958.2001.02420.x
